3-Hydroxy-4-methylanthranilate (cpd02472) in ModelSEED biochemistry

formula C8H8NO3, charge -1, mass 166.0; SMILES Cc1ccc(C(=O)[O-])c(N)c1O; InChIKey OYZONAXDAWHDMN-UHFFFAOYSA-M

Synonyms: 2-amino-3-hydroxy-4-methylbenzoate; 3-hydroxy-4-methylanthranilic acid

KEGG C03986; MetaCyc CPD-403; ChEBI 36558

Formed in:
- S-Adenosyl-L-methionine + 3-Hydroxyanthranilate => S-Adenosyl-homocysteine + H+ + 3-Hydroxy-4-methylanthranilate (rxn01929, EC 2.1.1.97)
- H2O + 3-hydroxy-4-methyl-L-kynurenine => L-Alanine + H+ + 3-Hydroxy-4-methylanthranilate (rxn45582, EC 3.7.1.M2)
- H2O + 3-hydroxy-4-methyl-D-kynurenine => L-Alanine + H+ + 3-Hydroxy-4-methylanthranilate (rxn45725)
Consumed in:
- ATP + H+ + 3-Hydroxy-4-methylanthranilate <=> PPi + 3-hydroxy-4-methylanthranilyl-adenylate (rxn40532, EC 2.7.7.97)
- 3 O2 + 4 3-Hydroxy-4-methylanthranilate => 6 H2O + 2 2-amino-4,6-dimethyl-3-oxo-3H-phenoxazine-1,9-dicarboxylate (rxn43910)